piperidine
Homo sapiens, Comparative Toxicogenomics Database, MeSH C032727

Piperidine analog results in decreased activity of protein:
- ACHE, BCHE (PMID 17681794)
- SRD5A1, SRD5A2 (PMID 10896124)

Piperidine analog results in decreased expression of mRNA:
- IL2 (PMID 11859000)

Interactions in context:
- piperidine analog inhibits the reaction [ACHE protein promotes the reaction [APP protein binds to APP protein]] (PMID 17681794)
- piperidine analog inhibits the reaction [APP protein binds to APP protein] (PMID 17681794)
